TMEM169 (Homo sapiens): relations recorded in Comparative Toxicogenomics Database
This database curates links between chemicals and genes. Its gene-to-gene pairs are inferred by rule, often only because both genes are linked to the same chemical, so the cited papers may not show a direct effect.

TMEM169 has its expression controlled by NOG [PMID 27188386].
TMEM169 is affected by 2-methylcholine [PMID 21179406]; N(alpha)-methyl-L-tryptophan [PMID 31054353]; S-(1,2-dichlorovinyl)-L-cysteine [PMID 35811015]; aflatoxin B1 [PMID 27153756]; aristolochic acid A [PMID 33212167]; benzo[a]pyrene [PMID 27901495, 32234424]; bis(2-ethylhexyl) phthalate [PMID 31163220]; caffeine [PMID 35688186]; dorsomorphin [PMID 27188386]; entinostat [PMID 26272509, 27188386]; folic acid [PMID 21867686]; leflunomide [PMID 28988120]; lipopolysaccharide [PMID 35811015]; methylmercury chloride [PMID 28001369]; panobinostat [PMID 26272509, 27188386]; phenylmercury acetate [PMID 26272509, 27188386]; resorcinol [PMID 22623647]; silicon dioxide [PMID 23806026, 25895662]; sodium arsenite [PMID 29319823]; temozolomide [PMID 31758290]; trichostatin A [PMID 24935251, 28542535]; urethane [PMID 28818685]; valproic acid [PMID 17963808, 24935251, 25979313, 26272509, 27188386, 28001369 and 1 more].